Relations of Homo sapiens 3,4-dihydroxymandelic acid in Recon X, through Pathway Commons
Pathway Commons derived these pairs by rule from the database's reactions. Any PMIDs belong to those reactions, and may not test the pair.

3,4-dihydroxymandelic acid is produced from 3,4-dihydroxymandelaldehyde [PMID 3466164, 10424772, 11790142, 11958479, 12604221, 12616643].
3,4-dihydroxymandelic acid is used to produce 3,4-dihydroxymandelaldehyde [PMID 3466164, 10424772, 11790142, 11958479, 12604221, 12616643].